Reaction: Monogalactosyldiacylglycerol (1-(9Z,12Z,15Z)-octadecatrienoyl,2-(4Z,7Z,10Z)-hexadecatrienoyl, 18:3(9Z,12Z,15Z)/16:3(4Z,7Z,10Z)) + a reduced ferredoxin [iron-sulfur] cluster + 4 NADP(+) + 2 H2O = Monogalactosyldiacylglycerol (1-(9Z,12Z,15Z)-octadecatrienoyl,2-(7Z,10Z)-hexadecadienoyl, 18:3(9Z,12Z,15Z)/16:2(7Z,10Z)) + an oxidized ferredoxin [iron-sulfur] cluster + O2 + 4 NADPH
Not balanced or not checked.
Compounds:
- Monogalactosyldiacylglycerol (1-(9Z,12Z,15Z)-octadecatrienoyl,2-(4Z,7Z,10Z)-hexadecatrienoyl, 18:3(9Z,12Z,15Z)/16:3(4Z,7Z,10Z)) (MNXM146294; biggM:mgdg1839Z12Z15Z1634Z7Z10Z)
- a reduced ferredoxin [iron-sulfur] cluster (MNXM169; metacycM:Reduced-ferredoxins), Fe2S2*8, charge 1, SMILES [*][*][Fe+2]1([*][*])[S-2][Fe+3]([*][*])([*][*])[S-2]1
- NADP(+) (MNXM5; chebi:58349), C21H25N7O17P3, charge -3, SMILES NC(=O)C1=CC=C[N+]([C@@H]2O[C@H](COP(=O)([O-])OP(=O)([O-])OC[C@H]3O[C@@H](N4C=NC5=C4N=CN=C5N)[C@H](OP(=O)([O-])[O-])[C@@H]3O)[C@@H](O)[C@H]2O)=C1
- H2O (WATER; mnx:WATER), H2O, charge 0, SMILES [H]O[H]
- Monogalactosyldiacylglycerol (1-(9Z,12Z,15Z)-octadecatrienoyl,2-(7Z,10Z)-hexadecadienoyl, 18:3(9Z,12Z,15Z)/16:2(7Z,10Z)) (MNXM146296; biggM:mgdg1839Z12Z15Z1627Z10Z)
- an oxidized ferredoxin [iron-sulfur] cluster (MNXM178; metacycM:Oxidized-ferredoxins), Fe2S2*8, charge 2, SMILES [*][*][Fe+3]1([*][*])[S-2][Fe+3]([*][*])([*][*])[S-2]1
- O2 (MNXM735438; chebi:15379), O2, charge 0, SMILES O=O
- NADPH (MNXM738702; chebi:57783), C21H26N7O17P3, charge -4, SMILES NC(=O)C1=CN([C@@H]2O[C@H](COP(=O)([O-])OP(=O)([O-])OC[C@H]3O[C@@H](N4C=NC5=C4N=CN=C5N)[C@H](OP(=O)([O-])[O-])[C@@H]3O)[C@@H](O)[C@H]2O)C=CC1

The same reaction in each source database:
- BiGG: Reduced ferredoxin + 2 H2O H2O + Monogalactosyldiacylglycerol (1-(9Z,12Z,15Z)-octadecatrienoyl,2-(4Z,7Z,10Z)-hexadecatrienoyl, 18:3(9Z,12Z,15Z)/16:3(4Z,7Z,10Z)) + 4 Nicotinamide adenine dinucleotide phosphate = Oxidized ferredoxin + Monogalactosyldiacylglycerol (1-(9Z,12Z,15Z)-octadecatrienoyl,2-(7Z,10Z)-hexadecadienoyl, 18:3(9Z,12Z,15Z)/16:2(7Z,10Z)) + 4 Nicotinamide adenine dinucleotide phosphate - reduced + O2 O2
- ModelSEED: 4 NADPH + O2 + Oxidizedferredoxin + Monogalactosyldiacylglycerol (1-(9Z,12Z,15Z)-octadecatrienoyl,2-(7Z,10Z)-hexadecadienoyl, 18:3(9Z,12Z,15Z)/16:2(7Z,10Z)) = 2 H2O + 4 NADP + Reducedferredoxin + Monogalactosyldiacylglycerol (1-(9Z,12Z,15Z)-octadecatrienoyl,2-(4Z,7Z,10Z)-hexadecatrienoyl, 18:3(9Z,12Z,15Z)/16:3(4Z,7Z,10Z))

Names: Monogalatcosyldiacylglycerol 16-carbon delta4-desaturase (18:3(9Z,12Z,15Z)/16:3(4Z,7Z,10Z)); monogalatcosyldiacylglycerol 16-carbon delta4-desaturase (18:3(9Z,12Z,15Z)/16:3(4Z,7Z,10Z)); R_MGDGD4DS1839Z12Z15Z1634Z7Z10Z

Source identifiers: BiGG MGDGD4DS1839Z12Z15Z1634Z7Z10Z, ModelSEED rxn34971
MetaNetX MNXR101526
